Organism: Arabidopsis thaliana
Source: PlantGSEA

Genes (73):
AT5G39580, AT5G19880, PER4, AT1G05250, AT4G33870, AT1G68850, AT5G64100, AT3G01190, AT4G17690, RCI3, PRXR1, AT1G44970, AT2G18140, AT4G37520, AT4G37530, AT3G28200, PRXCB, AT3G03670, AT5G19890, AT2G18150, RHS19, AT1G77100, AT3G17070, AT2G34060, AT5G47000,
AT5G64110, AT5G15180, AT5G17820, AT5G24070, AT1G14550, RHS18, AT2G35380, AT2G38390, AT5G58390, PER64, AT4G31760, AT3G21770, Prx37, PRXCA, PA2, AT2G22420, AT4G26010, AT1G71695, AT2G18980, AT4G11290, AT1G30870, AT5G51890, AT4G33420, AT3G49960, AT4G36430,
AT2G41480, AT2G39040, AT2G43480, AT4G30170, AT2G38380, AT4G08780, AT5G66390, AT5G64120, AT1G24110, AT2G37130, AT3G32980, AT4G25980, AT4G16270, AT1G49570, AT5G58400, PRX52, AT1G34510, AT2G24800, AT5G40150, AT5G06730, AT5G14130, AT1G05240, AT3G50990

Gene list: CLASS_III_PEROXIDASE
Class III peroxidase
Collection: other
